hapln2 (ZFIN:ZDB-GENE-030131-8089)
GO-CAM causal activity model. Organism: Danio rerio.

Annotated activities:
- hapln2 has identical protein binding [PMID 18296487]
- hapln2 has protein binding [PMID 18296487]